Brm-associated complex 2

Organism: Homo sapiens

Subunits:
Actin-like protein 6A (ACTL6A, UniProt O96019). Involved in transcriptional activation and repression of select genes by chromatin remodeling (alteration of DNA-nucleosome topology). Required for maximal ATPase activity of SMARCA4/BRG1/BAF190A and for association of the SMARCA4/BRG1/BAF190A containing remodeling complex BAF with chromatin/nuclear matrix. Belongs to the neural progenitors-specific chromatin remodeling complex (npBAF complex) and is required for the proliferation of neural progenitors. During neural development a switch from a stem/progenitor to a post-mitotic chromatin remodeling mechanism occurs as neurons exit the cell cycle and become committed to their adult state. The transition from proliferating neural stem/progenitor cells to post-mitotic neurons requires a switch in subunit composition of the npBAF and nBAF complexes. As neural progenitors exit mitosis and differentiate into neurons, npBAF complexes which contain ACTL6A/BAF53A and PHF10/BAF45A, are exchanged for homologous alternative ACTL6B/BAF53B and DPF1/BAF45B or DPF3/BAF45C subunits in neuron-specific complexes (nBAF). The npBAF complex is essential for the self-renewal/proliferative capacity of the multipotent neural stem cells. The nBAF complex along with CREST plays a role regulating the activity of genes essential for dendrite growth (By similarity). Component of the NuA4 histone acetyltransferase (HAT) complex which is involved in transcriptional activation of select genes principally by acetylation of nucleosomal histones H4 and H2A. This modification may both alter nucleosome - DNA interactions and promote interaction of the modified histones with other proteins which positively regulate transcription. This complex may be required for the activation of transcriptional programs associated with oncogene and proto-oncogene mediated growth induction, tumor suppressor mediated growth arrest and replicative senescence, apoptosis, and DNA repair. NuA4 may also play a direct role in DNA repair when recruited to sites of DNA damage. Putative core component of the chromatin remodeling INO80 complex which is involved in transcriptional regulation, DNA replication and probably DNA repair.
AT-rich interactive domain-containing protein 1A (ARID1A, UniProt O14497). Involved in transcriptional activation and repression of select genes by chromatin remodeling (alteration of DNA-nucleosome topology). Binds DNA non-specifically. Belongs to the neural progenitors-specific chromatin remodeling complex (npBAF complex) and the neuron-specific chromatin remodeling complex (nBAF complex). During neural development a switch from a stem/progenitor to a post-mitotic chromatin remodeling mechanism occurs as neurons exit the cell cycle and become committed to their adult state. The transition from proliferating neural stem/progenitor cells to post-mitotic neurons requires a switch in subunit composition of the npBAF and nBAF complexes. As neural progenitors exit mitosis and differentiate into neurons, npBAF complexes which contain ACTL6A/BAF53A and PHF10/BAF45A, are exchanged for homologous alternative ACTL6B/BAF53B and DPF1/BAF45B or DPF3/BAF45C subunits in neuron-specific complexes (nBAF). The npBAF complex is essential for the self-renewal/proliferative capacity of the multipotent neural stem cells. The nBAF complex along with CREST plays a role regulating the activity of genes essential for dendrite growth (By similarity).
Protein arginine N-methyltransferase 5 (PRMT5, UniProt O14744), EC 2.1.1.-; 2.1.1.125. Arginine methyltransferase that can both catalyze the formation of omega-N monomethylarginine (MMA) and symmetrical dimethylarginine (sDMA), with a preference for the formation of MMA. Specifically mediates the symmetrical dimethylation of arginine residues in the small nuclear ribonucleoproteins Sm D1 (SNRPD1) and Sm D3 (SNRPD3); such methylation being required for the assembly and biogenesis of snRNP core particles. Methylates SUPT5H. Mono- and dimethylates arginine residues of myelin basic protein (MBP) in vitro. Plays a role in the assembly of snRNP core particles. May play a role in cytokine-activated transduction pathways. Negatively regulates cyclin E1 promoter activity and cellular proliferation. May regulate the SUPT5H transcriptional elongation properties. May be part of a pathway that is connected to a chloride current, possibly through cytoskeletal rearrangement. Methylates histone H2A and H4 'Arg-3' during germ cell development. Methylates histone H3 'Arg-8', which may repress transcription. Methylates the Piwi proteins (PIWIL1, PIWIL2 and PIWIL4), methylation of Piwi proteins being required for the interaction with Tudor domain-containing proteins and subsequent localization to the meiotic nuage. Methylates RPS10. Attenuates EGF signaling through the MAPK1/MAPK3 pathway acting at 2 levels. First, monomethylates EGFR; this enhances EGFR 'Tyr-1197' phosphorylation and PTPN6 recruitment, eventually leading to reduced SOS1 phosphorylation. Second, methylates RAF1 and probably BRAF, hence destabilizing these 2 signaling proteins and reducing their catalytic activity. Required for induction of E-selectin and VCAM-1, on the endothelial cells surface at sites of inflammation. Methylates HOXA9. Methylates and regulates SRGAP2 which is involved in cell migration and differentiation.
Probable global transcription activator SNF2L2 (SMARCA2, UniProt P51531), EC 3.6.4.-. Transcriptional coactivator cooperating with nuclear hormone receptors to potentiate transcriptional activation. Belongs to the neural progenitors-specific chromatin remodeling complex (npBAF complex) and the neuron-specific chromatin remodeling complex (nBAF complex). During neural development a switch from a stem/progenitor to a postmitotic chromatin remodeling mechanism occurs as neurons exit the cell cycle and become committed to their adult state. The transition from proliferating neural stem/progenitor cells to postmitotic neurons requires a switch in subunit composition of the npBAF and nBAF complexes. As neural progenitors exit mitosis and differentiate into neurons, npBAF complexes which contain ACTL6A/BAF53A and PHF10/BAF45A, are exchanged for homologous alternative ACTL6B/BAF53B and DPF1/BAF45B or DPF3/BAF45C subunits in neuron-specific complexes (nBAF). The npBAF complex is essential for the self-renewal/proliferative capacity of the multipotent neural stem cells. The nBAF complex along with CREST plays a role regulating the activity of genes essential for dendrite growth (By similarity).
SWI/SNF-related matrix-associated actin-dependent regulator of chromatin subfamily B member 1 (SMARCB1, UniProt Q12824). Core component of the BAF (hSWI/SNF) complex. This ATP-dependent chromatin-remodeling complex plays important roles in cell proliferation and differentiation, in cellular antiviral activities and inhibition of tumor formation. The BAF complex is able to create a stable, altered form of chromatin that constrains fewer negative supercoils than normal. This change in supercoiling would be due to the conversion of up to one-half of the nucleosomes on polynucleosomal arrays into asymmetric structures, termed altosomes, each composed of 2 histones octamers. Stimulates in vitro the remodeling activity of SMARCA4/BRG1/BAF190A. Involved in activation of CSF1 promoter. Belongs to the neural progenitors-specific chromatin remodeling complex (npBAF complex) and the neuron-specific chromatin remodeling complex (nBAF complex). During neural development a switch from a stem/progenitor to a post-mitotic chromatin remodeling mechanism occurs as neurons exit the cell cycle and become committed to their adult state. The transition from proliferating neural stem/progenitor cells to post-mitotic neurons requires a switch in subunit composition of the npBAF and nBAF complexes. As neural progenitors exit mitosis and differentiate into neurons, npBAF complexes which contain ACTL6A/BAF53A and PHF10/BAF45A, are exchanged for homologous alternative ACTL6B/BAF53B and DPF1/BAF45B or DPF3/BAF45C subunits in neuron-specific complexes (nBAF). The npBAF complex is essential for the self-renewal/proliferative capacity of the multipotent neural stem cells. The nBAF complex along with CREST plays a role regulating the activity of genes essential for dendrite growth (By similarity). Plays a key role in cell-cycle control and causes cell cycle arrest in G0/G1.
SWI/SNF complex subunit SMARCC1 (SMARCC1, UniProt Q92922). Involved in transcriptional activation and repression of select genes by chromatin remodeling (alteration of DNA-nucleosome topology). May stimulate the ATPase activity of the catalytic subunit of the complex. Belongs to the neural progenitors-specific chromatin remodeling complex (npBAF complex) and the neuron-specific chromatin remodeling complex (nBAF complex). During neural development a switch from a stem/progenitor to a post-mitotic chromatin remodeling mechanism occurs as neurons exit the cell cycle and become committed to their adult state. The transition from proliferating neural stem/progenitor cells to post-mitotic neurons requires a switch in subunit composition of the npBAF and nBAF complexes. As neural progenitors exit mitosis and differentiate into neurons, npBAF complexes which contain ACTL6A/BAF53A and PHF10/BAF45A, are exchanged for homologous alternative ACTL6B/BAF53B and DPF1/BAF45B or DPF3/BAF45C subunits in neuron-specific complexes (nBAF). The npBAF complex is essential for the self-renewal/proliferative capacity of the multipotent neural stem cells. The nBAF complex along with CREST plays a role regulating the activity of genes essential for dendrite growth (By similarity).
SWI/SNF complex subunit SMARCC2 (SMARCC2, UniProt Q8TAQ2). Involved in transcriptional activation and repression of select genes by chromatin remodeling (alteration of DNA-nucleosome topology). Can stimulate the ATPase activity of the catalytic subunit of these complexes. May be required for CoREST dependent repression of neuronal specific gene promoters in non-neuronal cells. Belongs to the neural progenitors-specific chromatin remodeling complex (npBAF complex) and the neuron-specific chromatin remodeling complex (nBAF complex). During neural development a switch from a stem/progenitor to a post-mitotic chromatin remodeling mechanism occurs as neurons exit the cell cycle and become committed to their adult state. The transition from proliferating neural stem/progenitor cells to post-mitotic neurons requires a switch in subunit composition of the npBAF and nBAF complexes. As neural progenitors exit mitosis and differentiate into neurons, npBAF complexes which contain ACTL6A/BAF53A and PHF10/BAF45A, are exchanged for homologous alternative ACTL6B/BAF53B and DPF1/BAF45B or DPF3/BAF45C subunits in neuron-specific complexes (nBAF). The npBAF complex is essential for the self-renewal/proliferative capacity of the multipotent neural stem cells. The nBAF complex along with CREST plays a role regulating the activity of genes essential for dendrite growth (By similarity).
SWI/SNF-related matrix-associated actin-dependent regulator of chromatin subfamily D member 1 (SMARCD1, UniProt Q96GM5). Involved in chromatin remodeling. Belongs to the neural progenitors-specific chromatin remodeling complex (npBAF complex) and the neuron-specific chromatin remodeling complex (nBAF complex). During neural development a switch from a stem/progenitor to a post-mitotic chromatin remodeling mechanism occurs as neurons exit the cell cycle and become committed to their adult state. The transition from proliferating neural stem/progenitor cells to post-mitotic neurons requires a switch in subunit composition of the npBAF and nBAF complexes. As neural progenitors exit mitosis and differentiate into neurons, npBAF complexes which contain ACTL6A/BAF53A and PHF10/BAF45A, are exchanged for homologous alternative ACTL6B/BAF53B and DPF1/BAF45B or DPF3/BAF45C subunits in neuron-specific complexes (nBAF). The npBAF complex is essential for the self-renewal/proliferative capacity of the multipotent neural stem cells. The nBAF complex along with CREST plays a role regulating the activity of genes essential for dendrite growth (By similarity). Has a strong influence on vitamin D-mediated transcriptional activity from an enhancer vitamin D receptor element (VDRE). May be a link between mammalian SWI-SNF-like chromatin remodeling complexes and the vitamin D receptor (VDR) heterodimer. Mediates critical interactions between nuclear receptors and the BRG1/SMARCA4 chromatin-remodeling complex for transactivation.
SWI/SNF-related matrix-associated actin-dependent regulator of chromatin subfamily D member 2 (SMARCD2, UniProt Q92925). Involved in transcriptional activation and repression of select genes by chromatin remodeling (alteration of DNA-nucleosome topology).
SWI/SNF-related matrix-associated actin-dependent regulator of chromatin subfamily E member 1 (SMARCE1, UniProt Q969G3). Involved in transcriptional activation and repression of select genes by chromatin remodeling (alteration of DNA-nucleosome topology). Belongs to the neural progenitors-specific chromatin remodeling complex (npBAF complex) and the neuron-specific chromatin remodeling complex (nBAF complex). During neural development a switch from a stem/progenitor to a post-mitotic chromatin remodeling mechanism occurs as neurons exit the cell cycle and become committed to their adult state. The transition from proliferating neural stem/progenitor cells to post-mitotic neurons requires a switch in subunit composition of the npBAF and nBAF complexes. As neural progenitors exit mitosis and differentiate into neurons, npBAF complexes which contain ACTL6A/BAF53A and PHF10/BAF45A, are exchanged for homologous alternative ACTL6B/BAF53B and DPF1/BAF45B or DPF3/BAF45C subunits in neuron-specific complexes (nBAF). The npBAF complex is essential for the self-renewal/proliferative capacity of the multipotent neural stem cells. The nBAF complex along with CREST plays a role regulating the activity of genes essential for dendrite growth (By similarity). Required for the coactivation of estrogen responsive promoters by Swi/Snf complexes and the SRC/p160 family of histone acetyltransferases (HATs). Also specifically interacts with the CoREST corepressor resulting in repression of neuronal specific gene promoters in non-neuronal cells.